Ortholog: matrix metalloproteinase-28 (epilysin)
KEGG ortholog K08006
Symbol: MMP28
EC: 3.4.24.-

[Functional classification]
KEGG Orthology (KO) > Brite Hierarchies > Protein families: metabolism > Peptidases and inhibitors
Peptidases and inhibitors > Metallo peptidases > Family M10

[Genes in model organisms]
Homo sapiens (human): MMP28
Mus musculus (house mouse): Mmp28
Rattus norvegicus (rat): Mmp28
Danio rerio (zebrafish): mmp28

[References]
Amalinei C et al. Biology of metalloproteinases. Rom J Morphol Embryol 48:323-34 (2007)
Marchenko GN and Strongin AY. MMP-28, a new human matrix metalloproteinase with an unusual cysteine-switch sequence is widely expressed in tumors. Gene 265:87-93 (2001) doi:10.1016/s0378-1119(01)00360-2
